MNXR171189: reaction in the MetaNetX namespace

Reaction: a 5'-end methyltriphosphate-guanosine-ribonucleotide-snRNA + S-adenosyl-L-homocysteine = a 5'-end triphospho-guanosine-ribonucleotide-snRNA + S-adenosyl-L-methionine
Not balanced or not checked.
Compounds:
- a 5'-end methyltriphosphate-guanosine-ribonucleotide-snRNA (MNXM1091050; rheaG:15220)
- S-adenosyl-L-homocysteine (MNXM1102167; chebi:57856), C14H20N6O5S, charge 0, SMILES NC1=NC=NC2=C1N=CN2[C@@H]1O[C@H](CSCC[C@H]([NH3+])C(=O)[O-])[C@@H](O)[C@H]1O
- a 5'-end triphospho-guanosine-ribonucleotide-snRNA (MNXM1091051; rheaG:15221)
- S-adenosyl-L-methionine (MNXM1363767; chebi:59789), C15H23N6O5S, charge 1, SMILES C[S+](CC[C@H]([NH3+])C(=O)[O-])C[C@H]1O[C@@H](N2C=NC3=C2N=CN=C3N)[C@H](O)[C@@H]1O

The same reaction in each source database:
- Rhea 58780: a 5'-end triphospho-guanosine-ribonucleotide-snRNA + S-adenosyl-L-methionine = a 5'-end methyltriphosphate-guanosine-ribonucleotide-snRNA + S-adenosyl-L-homocysteine
